PPT2 (Homo sapiens): relations recorded in Comparative Toxicogenomics Database
Pathway Commons computed the links between genes from records about chemicals. Many just mean that two genes share a chemical or a treatment in the cited papers.

PPT2 has its expression controlled by INS [PMID 28628672].
PPT2 is affected by 3-isobutyl-1-methyl-7H-xanthine [PMID 28628672]; 4,4'-sulfonyldiphenol [PMID 28628672, 31601247]; Arsenic [PMID 25304211]; Mercury [PMID 19937285]; N(alpha)-methyl-L-tryptophan [PMID 31054353]; benzo[a]pyrene [PMID 27901495]; bisphenol A [PMID 31601247, 33376534]; cisplatin [PMID 27392435]; cyclosporin A [PMID 25562108]; cytarabine [PMID 21198554]; dexamethasone [PMID 28628672]; doxorubicin [PMID 16404146, 29803840]; indometacin [PMID 28628672]; mifepristone [PMID 17584828]; ouabain [PMID 16412265].